Equation: androstan-3alpha,17beta-diol + NAD(+) = 17beta-hydroxyandrostanone + NADH + H(+)
Participants:
- androstan-3alpha,17beta-diol [androstane-3α,17β-diol]: CHEBI:18011; formula C19H32O2, charge 0; SMILES C[C@]12CC[C@H]3[C@@H](CCC4C[C@H](O)CC[C@@]43C)[C@@H]1CC[C@@H]2O
- NAD(+) [NAD(1−)]: CHEBI:57540; formula C21H26N7O14P2, charge -1; SMILES NC(=O)c1ccc[n+]([C@@H]2O[C@H](COP(=O)([O-])OP(=O)([O-])OC[C@H]3O[C@@H](n4cnc5c(N)ncnc54)[C@H](O)[C@@H]3O)[C@@H](O)[C@H]2O)c1
- 17beta-hydroxyandrostanone [17β-hydroxyandrostan-3-one]: CHEBI:85278; formula C19H30O2, charge 0; SMILES C[C@]12CC[C@H]3[C@@H](CCC4CC(=O)CC[C@@]43C)[C@@H]1CC[C@@H]2O
- NADH [NADH(2−)]: CHEBI:57945; formula C21H27N7O14P2, charge -2; SMILES NC(=O)C1=CN([C@@H]2O[C@H](COP(=O)([O-])OP(=O)([O-])OC[C@H]3O[C@@H](n4cnc5c(N)ncnc54)[C@H](O)[C@@H]3O)[C@@H](O)[C@H]2O)C=CC1
- H(+) [hydron]: CHEBI:15378; formula H, charge 1; SMILES [H+]
Reaction SMILES (left to right): [H][C@@]12CCC3C[C@H](O)CC[C@]3(C)[C@@]1([H])CC[C@]1(C)[C@@H](O)CC[C@@]21[H].NC(=O)C1=CC=C[N+]([C@@H]2O[C@H](COP(=O)([O-])OP(=O)([O-])OC[C@H]3O[C@@H](N4C=NC5=C4N=CN=C5N)[C@H](O)[C@@H]3O)[C@@H](O)[C@H]2O)=C1>>[H][C@@]12CCC3CC(=O)CC[C@]3(C)[C@@]1([H])CC[C@]1(C)[C@@H](O)CC[C@@]21[H].NC(=O)C1=CN([C@@H]2O[C@H](COP(=O)([O-])OP(=O)([O-])OC[C@H]3O[C@@H](N4C=NC5=C4N=CN=C5N)[C@H](O)[C@@H]3O)[C@@H](O)[C@H]2O)C=CC1.[H+]
Status: approved, chemically balanced.
Specific form of: a 3alpha-hydroxysteroid + NAD(+) = a 3-oxosteroid + NADH + H(+) (RHEA:34779)
General form of 1 reaction(s):
- 5alpha-androstane-3alpha,17beta-diol + NAD(+) = 17beta-hydroxy-5alpha-androstan-3-one + NADH + H(+) (RHEA:42004)

Enzymes curated in Swiss-Prot (4 proteins, 4 organisms):
- Mycobacterium bovis (strain ATCC BAA-935 / AF2122/97): fabG3 (P69166; by similarity)
- Mycobacterium tuberculosis (strain ATCC 25618 / H37Rv): fabG3 (P9WGT1; curator inference; PMID:12524453)
- Mycobacterium tuberculosis (strain CDC 1551 / Oshkosh): fabG3 (P9WGT0; by similarity)
- Streptomyces exfoliatus (Streptomyces hydrogenans): (P19992)

Literature: PMID:6936053, PMID:6928375, PMID:14403761, PMID:14403760, PMID:718844

Enzyme classification: EC 1.1.1.53, 3alpha(or 20beta)-hydroxysteroid dehydrogenase
Gene Ontology function: GO:0047044 androstan-3-alpha,17-beta-diol dehydrogenase (NAD+) activity
Cross-references: MetaCyc 1.1.1.53-RXN
Rhea entry RHEA:22400.
